# Pyrantel tartrate (USP)
KEGG drug D05657
Also called: Banminth (TN)

Properties:
- Formula: C11H14N2S. C4H6O6
- Exact mass: 356.1042
- Mol weight: 356.40

Efficacy:
- Anthelmintic

Classification:
- Anatomical Therapeutic Chemical (ATC) classification > P ANTIPARASITIC PRODUCTS, INSECTICIDES AND REPELLENTS > P02 ANTHELMINTICS > P02C ANTINEMATODAL AGENTS > P02CC Tetrahydropyrimidine derivatives > P02CC01 Pyrantel
- Antimicrobials > Antiparasitics > Antinematodal agents > Tetrahydropyrimidine derivatives

Comment:
- Tetrahydropyrimidine derivative
- ATC code: P02CC01
- Chemical structure group: DG01025
- Product (DG01025): D00486<JP>

Cross-references:
- CAS: 33401-94-4
- PubChem: 47207318
- LigandBox: D05657
- NIKKAJI: J311.442B
